Heterotrimeric GPCR signaling pathway (through_G alpha s_ACs_PKA_BRaf_and_ERKcascade)(canonical) ( GPCR signaling (G alpha s, PKA and ERK) ) (part 1 of 13)
Source: INOH, through Pathway Commons. Organism: Homo sapiens.
These relations were computed from reaction records, so a cited paper may support only one of the underlying steps. Where INOH names a whole class, such as kinases, every member is listed, tested or not.

Network:
- Found in complexes with one another: ADORA1, GNAS, GNB3, GNGT2 [PMID 14734786, 25733868].
- Found in complexes with one another: ADORA1, GNAS, GNB5, GNGT2 [PMID 14734786, 25733868].
- Found in complexes with one another: ADORA1, AGT [PMID 14734786].
- Found in complexes with one another: ADORA1, AREG [PMID 14734786].
- Found in complexes with one another: ADORA1, AVP [PMID 14734786].
- Found in complexes with one another: ADORA1, BDNF [PMID 14734786].
- Found in complexes with one another: ADORA1, BMP10 [PMID 14734786].
- Found in complexes with one another: ADORA1, BMP15 [PMID 14734786].
- Found in complexes with one another: ADORA1, BMP2 [PMID 14734786].
- Found in complexes with one another: ADORA1, BMP3 [PMID 14734786].
- Found in complexes with one another: ADORA1, BMP4 [PMID 14734786].
- Found in complexes with one another: ADORA1, BMP5 [PMID 14734786].
- Found in complexes with one another: ADORA1, BMP6 [PMID 14734786].
- Found in complexes with one another: ADORA1, BMP7 [PMID 14734786].
- Found in complexes with one another: ADORA1, BMP8B [PMID 14734786].
- Found in complexes with one another: ADORA1, BTC [PMID 14734786].
- Found in complexes with one another: ADORA1, CALCA [PMID 14734786].
- Found in complexes with one another: ADORA1, CALCB [PMID 14734786].
- Found in complexes with one another: ADORA1, CCK [PMID 14734786].
- Found in complexes with one another: ADORA1, CD40LG [PMID 14734786].
- Found in complexes with one another: ADORA1, CD80 [PMID 14734786].
- Found in complexes with one another: ADORA1, CD86 [PMID 14734786].
- Found in complexes with one another: ADORA1, CGA [PMID 14734786].
- Found in complexes with one another: ADORA1, CRH [PMID 14734786].
- Found in complexes with one another: ADORA1, CSF2 [PMID 14734786].
- Found in complexes with one another: ADORA1, CSF3 [PMID 14734786].
- Found in complexes with one another: ADORA1, CXCL8 [PMID 14734786].
- Found in complexes with one another: ADORA1, DBI [PMID 14734786].
- Found in complexes with one another: ADORA1, DHH [PMID 14734786].
- Found in complexes with one another: ADORA1, DLL1 [PMID 14734786].
- Found in complexes with one another: ADORA1, DLL3 [PMID 14734786].
- Found in complexes with one another: ADORA1, DLL4 [PMID 14734786].
- Found in complexes with one another: ADORA1, EDN1 [PMID 14734786].
- Found in complexes with one another: ADORA1, EDN2 [PMID 14734786].
- Found in complexes with one another: ADORA1, EDN3 [PMID 14734786].
- Found in complexes with one another: ADORA1, EGF [PMID 14734786].
- Found in complexes with one another: ADORA1, EPO [PMID 14734786].
- Found in complexes with one another: ADORA1, EREG [PMID 14734786].
- Found in complexes with one another: ADORA1, FASLG [PMID 14734786].
- Found in complexes with one another: ADORA1, FGF1 [PMID 14734786].
- Found in complexes with one another: ADORA1, FGF10 [PMID 14734786].
- Found in complexes with one another: ADORA1, FGF11 [PMID 14734786].
- Found in complexes with one another: ADORA1, FGF13 [PMID 14734786].
- Found in complexes with one another: ADORA1, FGF14 [PMID 14734786].
- Found in complexes with one another: ADORA1, FGF16 [PMID 14734786].
- Found in complexes with one another: ADORA1, FGF17 [PMID 14734786].
- Found in complexes with one another: ADORA1, FGF18 [PMID 14734786].
- Found in complexes with one another: ADORA1, FGF19 [PMID 14734786].
- Found in complexes with one another: ADORA1, FGF2 [PMID 14734786].
- Found in complexes with one another: ADORA1, FGF20 [PMID 14734786].
- Found in complexes with one another: ADORA1, FGF21 [PMID 14734786].
- Found in complexes with one another: ADORA1, FGF22 [PMID 14734786].
- Found in complexes with one another: ADORA1, FGF23 [PMID 14734786].
- Found in complexes with one another: ADORA1, FGF3 [PMID 14734786].
- Found in complexes with one another: ADORA1, FGF4 [PMID 14734786].
- Found in complexes with one another: ADORA1, FGF5 [PMID 14734786].
- Found in complexes with one another: ADORA1, FGF6 [PMID 14734786].
- Found in complexes with one another: ADORA1, FGF7 [PMID 14734786].
- Found in complexes with one another: ADORA1, FGF8 [PMID 14734786].
- Found in complexes with one another: ADORA1, FGF9 [PMID 14734786].
- Found in complexes with one another: ADORA1, FSHB [PMID 14734786].
- Found in complexes with one another: ADORA1, GAL [PMID 14734786].
- Found in complexes with one another: ADORA1, GAST [PMID 14734786].
- Found in complexes with one another: ADORA1, GCG [PMID 14734786].
- Found in complexes with one another: ADORA1, GDF10 [PMID 14734786].
- Found in complexes with one another: ADORA1, GDF11 [PMID 14734786].
- Found in complexes with one another: ADORA1, GDF2 [PMID 14734786].
- Found in complexes with one another: ADORA1, GDF3 [PMID 14734786].
- Found in complexes with one another: ADORA1, GDF5 [PMID 14734786].
- Found in complexes with one another: ADORA1, GDF6 [PMID 14734786].
- Found in complexes with one another: ADORA1, GDF7 [PMID 14734786].
- Found in complexes with one another: ADORA1, GDF9 [PMID 14734786].
- Found in complexes with one another: ADORA1, GDNF [PMID 14734786].
- Found in complexes with one another: ADORA1, GH1 [PMID 14734786].
- Found in complexes with one another: ADORA1, GHRH [PMID 14734786].
- Found in complexes with one another: ADORA1, GIP [PMID 14734786].
- Found in complexes with one another: ADORA1, GNRH1 [PMID 14734786].
- Found in complexes with one another: ADORA1, GRP [PMID 14734786].
- Found in complexes with one another: ADORA1, HBEGF [PMID 14734786].
- Found in complexes with one another: ADORA1, HGF [PMID 14734786].
- Found in complexes with one another: ADORA1, IFNA1 [PMID 14734786].
- Found in complexes with one another: ADORA1, IFNA10 [PMID 14734786].
- Found in complexes with one another: ADORA1, IFNA13 [PMID 14734786].
- Found in complexes with one another: ADORA1, IFNA14 [PMID 14734786].
- Found in complexes with one another: ADORA1, IFNA16 [PMID 14734786].
- Found in complexes with one another: ADORA1, IFNA17 [PMID 14734786].
- Found in complexes with one another: ADORA1, IFNA2 [PMID 14734786].
- Found in complexes with one another: ADORA1, IFNA21 [PMID 14734786].
- Found in complexes with one another: ADORA1, IFNA4 [PMID 14734786].
- Found in complexes with one another: ADORA1, IFNA5 [PMID 14734786].
- Found in complexes with one another: ADORA1, IFNA6 [PMID 14734786].
- Found in complexes with one another: ADORA1, IFNA7 [PMID 14734786].
- Found in complexes with one another: ADORA1, IFNA8 [PMID 14734786].
- Found in complexes with one another: ADORA1, IFNB1 [PMID 14734786].
- Found in complexes with one another: ADORA1, IFNG [PMID 14734786].
- Found in complexes with one another: ADORA1, IFNW1 [PMID 14734786].
- Found in complexes with one another: ADORA1, IGF1 [PMID 14734786].
- Found in complexes with one another: ADORA1, IGF2 [PMID 14734786].
- Found in complexes with one another: ADORA1, IHH [PMID 14734786].
- Found in complexes with one another: ADORA1, IL10 [PMID 14734786].
- Found in complexes with one another: ADORA1, IL11 [PMID 14734786].
- Found in complexes with one another: ADORA1, IL12A [PMID 14734786].
- Found in complexes with one another: ADORA1, IL12B [PMID 14734786].
- Found in complexes with one another: ADORA1, IL13 [PMID 14734786].
- Found in complexes with one another: ADORA1, IL15 [PMID 14734786].
- Found in complexes with one another: ADORA1, IL16 [PMID 14734786].
- Found in complexes with one another: ADORA1, IL17A [PMID 14734786].
- Found in complexes with one another: ADORA1, IL18 [PMID 14734786].
- Found in complexes with one another: ADORA1, IL1A [PMID 14734786].
- Found in complexes with one another: ADORA1, IL1B [PMID 14734786].
- Found in complexes with one another: ADORA1, IL3 [PMID 14734786].
- Found in complexes with one another: ADORA1, IL4 [PMID 14734786].
- Found in complexes with one another: ADORA1, IL5 [PMID 14734786].
- Found in complexes with one another: ADORA1, IL6 [PMID 14734786].
- Found in complexes with one another: ADORA1, IL7 [PMID 14734786].
- Found in complexes with one another: ADORA1, IL9 [PMID 14734786].
- Found in complexes with one another: ADORA1, INHA [PMID 14734786].
- Found in complexes with one another: ADORA1, INHBA [PMID 14734786].
- Found in complexes with one another: ADORA1, INHBB [PMID 14734786].
- Found in complexes with one another: ADORA1, INHBC [PMID 14734786].
- Found in complexes with one another: ADORA1, INHBE [PMID 14734786].
- Found in complexes with one another: ADORA1, INS [PMID 14734786].
- Found in complexes with one another: ADORA1, JAG1 [PMID 14734786].
- Found in complexes with one another: ADORA1, JAG2 [PMID 14734786].
- Found in complexes with one another: ADORA1, KITLG [PMID 14734786].
- Found in complexes with one another: ADORA1, KNG1 [PMID 14734786].
- Found in complexes with one another: ADORA1, LEP [PMID 14734786].
- Found in complexes with one another: ADORA1, LHB [PMID 14734786].
- Found in complexes with one another: ADORA1, LIF [PMID 14734786].
- Found in complexes with one another: ADORA1, LTA [PMID 14734786].
- Found in complexes with one another: ADORA1, MLN [PMID 14734786].
- Found in complexes with one another: ADORA1, MSTN [PMID 14734786].
- Found in complexes with one another: ADORA1, NDP [PMID 14734786].
- Found in complexes with one another: ADORA1, NGF [PMID 14734786].
- Found in complexes with one another: ADORA1, NODAL [PMID 14734786].
- Found in complexes with one another: ADORA1, NPPA [PMID 14734786].
- Found in complexes with one another: ADORA1, NPY [PMID 14734786].
- Found in complexes with one another: ADORA1, NRG1 [PMID 14734786].
- Found in complexes with one another: ADORA1, NRG2 [PMID 14734786].
- Found in complexes with one another: ADORA1, NRG3 [PMID 14734786].
- Found in complexes with one another: ADORA1, NRG4 [PMID 14734786].
- Found in complexes with one another: ADORA1, NTF3 [PMID 14734786].
- Found in complexes with one another: ADORA1, NTF4 [PMID 14734786].
- Found in complexes with one another: ADORA1, OXT [PMID 14734786].
- Found in complexes with one another: ADORA1, PDGFA [PMID 14734786].
- Found in complexes with one another: ADORA1, PDGFB [PMID 14734786].
- Found in complexes with one another: ADORA1, POMC [PMID 14734786].
- Found in complexes with one another: ADORA1, PPY [PMID 14734786].
- Found in complexes with one another: ADORA1, PRL [PMID 14734786].
- Found in complexes with one another: ADORA1, PRLH [PMID 14734786].
- Found in complexes with one another: ADORA1, PYY [PMID 14734786].
- Found in complexes with one another: ADORA1, SCT [PMID 14734786].
- Found in complexes with one another: ADORA1, SHH [PMID 14734786].
- Found in complexes with one another: ADORA1, SST [PMID 14734786].
- Found in complexes with one another: ADORA1, TAC1 [PMID 14734786].
- Found in complexes with one another: ADORA1, TAC3 [PMID 14734786].
- Found in complexes with one another: ADORA1, TGFA [PMID 14734786].
- Found in complexes with one another: ADORA1, TGFB1 [PMID 14734786].
- Found in complexes with one another: ADORA1, TGFB2 [PMID 14734786].
- Found in complexes with one another: ADORA1, TGFB3 [PMID 14734786].
- Found in complexes with one another: ADORA1, THPO [PMID 14734786].
- Found in complexes with one another: ADORA1, TNF [PMID 14734786].
- Found in complexes with one another: ADORA1, TNFSF10 [PMID 14734786].
- Found in complexes with one another: ADORA1, TRH [PMID 14734786].
- Found in complexes with one another: ADORA1, TSHB [PMID 14734786].
- Found in complexes with one another: ADORA1, TXLNA [PMID 14734786].
- Found in complexes with one another: ADORA1, VEGFA [PMID 14734786].
- Found in complexes with one another: ADORA1, VEGFB [PMID 14734786].
- Found in complexes with one another: ADORA1, VEGFC [PMID 14734786].
- Found in complexes with one another: ADORA1, VEGFD [PMID 14734786].
- Found in complexes with one another: ADORA1, VIP [PMID 14734786].
- Found in complexes with one another: ADORA1, WNT1 [PMID 14734786].
- Found in complexes with one another: ADORA1, WNT10A [PMID 14734786].
- Found in complexes with one another: ADORA1, WNT10B [PMID 14734786].
- Found in complexes with one another: ADORA1, WNT11 [PMID 14734786].
- Found in complexes with one another: ADORA1, WNT16 [PMID 14734786].
- Found in complexes with one another: ADORA1, WNT2 [PMID 14734786].
- Found in complexes with one another: ADORA1, WNT2B [PMID 14734786].
- Found in complexes with one another: ADORA1, WNT3 [PMID 14734786].
- Found in complexes with one another: ADORA1, WNT3A [PMID 14734786].
- Found in complexes with one another: ADORA1, WNT4 [PMID 14734786].
- Found in complexes with one another: ADORA1, WNT5A [PMID 14734786].
- Found in complexes with one another: ADORA1, WNT5B [PMID 14734786].
- Found in complexes with one another: ADORA1, WNT6 [PMID 14734786].
- Found in complexes with one another: ADORA1, WNT7A [PMID 14734786].
- Found in complexes with one another: ADORA1, WNT7B [PMID 14734786].
- Found in complexes with one another: ADORA1, WNT8A [PMID 14734786].
- Found in complexes with one another: ADORA1, WNT8B [PMID 14734786].
- Found in complexes with one another: ADORA1, WNT9A [PMID 14734786].
- Found in complexes with one another: ADORA1, WNT9B [PMID 14734786].
- Found in complexes with one another: ADORA2A, GNAS, GNB3, GNGT2 [PMID 14734786].
- Found in complexes with one another: ADORA2A, GNB5 [PMID 14734786].
- Found in complexes with one another: ADORA2A, AGT [PMID 14734786].
- Found in complexes with one another: ADORA2A, AREG [PMID 14734786].
- Found in complexes with one another: ADORA2A, AVP [PMID 14734786].
- Found in complexes with one another: ADORA2A, BDNF [PMID 14734786].
- Found in complexes with one another: ADORA2A, BMP10 [PMID 14734786].
- Found in complexes with one another: ADORA2A, BMP15 [PMID 14734786].
- Found in complexes with one another: ADORA2A, BMP2 [PMID 14734786].
- Found in complexes with one another: ADORA2A, BMP3 [PMID 14734786].
- Found in complexes with one another: ADORA2A, BMP4 [PMID 14734786].
- Found in complexes with one another: ADORA2A, BMP5 [PMID 14734786].
- Found in complexes with one another: ADORA2A, BMP6 [PMID 14734786].
- Found in complexes with one another: ADORA2A, BMP7 [PMID 14734786].
- Found in complexes with one another: ADORA2A, BMP8B [PMID 14734786].
- Found in complexes with one another: ADORA2A, BTC [PMID 14734786].
- Found in complexes with one another: ADORA2A, CALCA [PMID 14734786].
- Found in complexes with one another: ADORA2A, CALCB [PMID 14734786].
- Found in complexes with one another: ADORA2A, CCK [PMID 14734786].
- Found in complexes with one another: ADORA2A, CD40LG [PMID 14734786].
- Found in complexes with one another: ADORA2A, CD80 [PMID 14734786].
- Found in complexes with one another: ADORA2A, CD86 [PMID 14734786].
- Found in complexes with one another: ADORA2A, CGA [PMID 14734786].
- Found in complexes with one another: ADORA2A, CRH [PMID 14734786].
- Found in complexes with one another: ADORA2A, CSF2 [PMID 14734786].
- Found in complexes with one another: ADORA2A, CSF3 [PMID 14734786].
- Found in complexes with one another: ADORA2A, CXCL8 [PMID 14734786].
- Found in complexes with one another: ADORA2A, DBI [PMID 14734786].
- Found in complexes with one another: ADORA2A, DHH [PMID 14734786].
- Found in complexes with one another: ADORA2A, DLL1 [PMID 14734786].
- Found in complexes with one another: ADORA2A, DLL3 [PMID 14734786].
- Found in complexes with one another: ADORA2A, DLL4 [PMID 14734786].
- Found in complexes with one another: ADORA2A, EDN1 [PMID 14734786].
- Found in complexes with one another: ADORA2A, EDN2 [PMID 14734786].
- Found in complexes with one another: ADORA2A, EDN3 [PMID 14734786].
- Found in complexes with one another: ADORA2A, EGF [PMID 14734786].
- Found in complexes with one another: ADORA2A, EPO [PMID 14734786].
- Found in complexes with one another: ADORA2A, EREG [PMID 14734786].
- Found in complexes with one another: ADORA2A, FASLG [PMID 14734786].
- Found in complexes with one another: ADORA2A, FGF1 [PMID 14734786].
- Found in complexes with one another: ADORA2A, FGF10 [PMID 14734786].
- Found in complexes with one another: ADORA2A, FGF11 [PMID 14734786].
- Found in complexes with one another: ADORA2A, FGF13 [PMID 14734786].
- Found in complexes with one another: ADORA2A, FGF14 [PMID 14734786].
- Found in complexes with one another: ADORA2A, FGF16 [PMID 14734786].
- Found in complexes with one another: ADORA2A, FGF17 [PMID 14734786].
- Found in complexes with one another: ADORA2A, FGF18 [PMID 14734786].
- Found in complexes with one another: ADORA2A, FGF19 [PMID 14734786].
- Found in complexes with one another: ADORA2A, FGF2 [PMID 14734786].
- Found in complexes with one another: ADORA2A, FGF20 [PMID 14734786].
- Found in complexes with one another: ADORA2A, FGF21 [PMID 14734786].
- Found in complexes with one another: ADORA2A, FGF22 [PMID 14734786].
- Found in complexes with one another: ADORA2A, FGF23 [PMID 14734786].
- Found in complexes with one another: ADORA2A, FGF3 [PMID 14734786].
- Found in complexes with one another: ADORA2A, FGF4 [PMID 14734786].
- Found in complexes with one another: ADORA2A, FGF5 [PMID 14734786].
- Found in complexes with one another: ADORA2A, FGF6 [PMID 14734786].
- Found in complexes with one another: ADORA2A, FGF7 [PMID 14734786].
- Found in complexes with one another: ADORA2A, FGF8 [PMID 14734786].
- Found in complexes with one another: ADORA2A, FGF9 [PMID 14734786].
- Found in complexes with one another: ADORA2A, FSHB [PMID 14734786].
- Found in complexes with one another: ADORA2A, GAL [PMID 14734786].
- Found in complexes with one another: ADORA2A, GAST [PMID 14734786].
- Found in complexes with one another: ADORA2A, GCG [PMID 14734786].
- Found in complexes with one another: ADORA2A, GDF10 [PMID 14734786].
- Found in complexes with one another: ADORA2A, GDF11 [PMID 14734786].
- Found in complexes with one another: ADORA2A, GDF2 [PMID 14734786].
- Found in complexes with one another: ADORA2A, GDF3 [PMID 14734786].
- Found in complexes with one another: ADORA2A, GDF5 [PMID 14734786].
- Found in complexes with one another: ADORA2A, GDF6 [PMID 14734786].
- Found in complexes with one another: ADORA2A, GDF7 [PMID 14734786].
- Found in complexes with one another: ADORA2A, GDF9 [PMID 14734786].
- Found in complexes with one another: ADORA2A, GDNF [PMID 14734786].
- Found in complexes with one another: ADORA2A, GH1 [PMID 14734786].
- Found in complexes with one another: ADORA2A, GHRH [PMID 14734786].
- Found in complexes with one another: ADORA2A, GIP [PMID 14734786].
- Found in complexes with one another: ADORA2A, GNRH1 [PMID 14734786].
- Found in complexes with one another: ADORA2A, GRP [PMID 14734786].
- Found in complexes with one another: ADORA2A, HBEGF [PMID 14734786].
- Found in complexes with one another: ADORA2A, HGF [PMID 14734786].
- Found in complexes with one another: ADORA2A, IFNA1 [PMID 14734786].
- Found in complexes with one another: ADORA2A, IFNA10 [PMID 14734786].
- Found in complexes with one another: ADORA2A, IFNA13 [PMID 14734786].
- Found in complexes with one another: ADORA2A, IFNA14 [PMID 14734786].
- Found in complexes with one another: ADORA2A, IFNA16 [PMID 14734786].
- Found in complexes with one another: ADORA2A, IFNA17 [PMID 14734786].
- Found in complexes with one another: ADORA2A, IFNA2 [PMID 14734786].
- Found in complexes with one another: ADORA2A, IFNA21 [PMID 14734786].
- Found in complexes with one another: ADORA2A, IFNA4 [PMID 14734786].
- Found in complexes with one another: ADORA2A, IFNA5 [PMID 14734786].
- Found in complexes with one another: ADORA2A, IFNA6 [PMID 14734786].
- Found in complexes with one another: ADORA2A, IFNA7 [PMID 14734786].
- Found in complexes with one another: ADORA2A, IFNA8 [PMID 14734786].
- Found in complexes with one another: ADORA2A, IFNB1 [PMID 14734786].
- Found in complexes with one another: ADORA2A, IFNG [PMID 14734786].
- Found in complexes with one another: ADORA2A, IFNW1 [PMID 14734786].
- Found in complexes with one another: ADORA2A, IGF1 [PMID 14734786].
- Found in complexes with one another: ADORA2A, IGF2 [PMID 14734786].
- Found in complexes with one another: ADORA2A, IHH [PMID 14734786].
- Found in complexes with one another: ADORA2A, IL10 [PMID 14734786].
- Found in complexes with one another: ADORA2A, IL11 [PMID 14734786].
- Found in complexes with one another: ADORA2A, IL12A [PMID 14734786].
- Found in complexes with one another: ADORA2A, IL12B [PMID 14734786].
- Found in complexes with one another: ADORA2A, IL13 [PMID 14734786].
- Found in complexes with one another: ADORA2A, IL15 [PMID 14734786].
- Found in complexes with one another: ADORA2A, IL16 [PMID 14734786].
- Found in complexes with one another: ADORA2A, IL17A [PMID 14734786].
- Found in complexes with one another: ADORA2A, IL18 [PMID 14734786].
- Found in complexes with one another: ADORA2A, IL1A [PMID 14734786].
- Found in complexes with one another: ADORA2A, IL1B [PMID 14734786].
- Found in complexes with one another: ADORA2A, IL3 [PMID 14734786].
- Found in complexes with one another: ADORA2A, IL4 [PMID 14734786].
- Found in complexes with one another: ADORA2A, IL5 [PMID 14734786].
- Found in complexes with one another: ADORA2A, IL6 [PMID 14734786].
- Found in complexes with one another: ADORA2A, IL7 [PMID 14734786].
- Found in complexes with one another: ADORA2A, IL9 [PMID 14734786].
- Found in complexes with one another: ADORA2A, INHA [PMID 14734786].
- Found in complexes with one another: ADORA2A, INHBA [PMID 14734786].
- Found in complexes with one another: ADORA2A, INHBB [PMID 14734786].
- Found in complexes with one another: ADORA2A, INHBC [PMID 14734786].
- Found in complexes with one another: ADORA2A, INHBE [PMID 14734786].
- Found in complexes with one another: ADORA2A, INS [PMID 14734786].
- Found in complexes with one another: ADORA2A, JAG1 [PMID 14734786].
- Found in complexes with one another: ADORA2A, JAG2 [PMID 14734786].
- Found in complexes with one another: ADORA2A, KITLG [PMID 14734786].
- Found in complexes with one another: ADORA2A, KNG1 [PMID 14734786].
- Found in complexes with one another: ADORA2A, LEP [PMID 14734786].
- Found in complexes with one another: ADORA2A, LHB [PMID 14734786].
- Found in complexes with one another: ADORA2A, LIF [PMID 14734786].
- Found in complexes with one another: ADORA2A, LTA [PMID 14734786].
- Found in complexes with one another: ADORA2A, MLN [PMID 14734786].
- Found in complexes with one another: ADORA2A, MSTN [PMID 14734786].
- Found in complexes with one another: ADORA2A, NDP [PMID 14734786].
- Found in complexes with one another: ADORA2A, NGF [PMID 14734786].
- Found in complexes with one another: ADORA2A, NODAL [PMID 14734786].
- Found in complexes with one another: ADORA2A, NPPA [PMID 14734786].
- Found in complexes with one another: ADORA2A, NPY [PMID 14734786].
- Found in complexes with one another: ADORA2A, NRG1 [PMID 14734786].
- Found in complexes with one another: ADORA2A, NRG2 [PMID 14734786].
- Found in complexes with one another: ADORA2A, NRG3 [PMID 14734786].
- Found in complexes with one another: ADORA2A, NRG4 [PMID 14734786].
- Found in complexes with one another: ADORA2A, NTF3 [PMID 14734786].
- Found in complexes with one another: ADORA2A, NTF4 [PMID 14734786].
- Found in complexes with one another: ADORA2A, OXT [PMID 14734786].
- Found in complexes with one another: ADORA2A, PDGFA [PMID 14734786].
- Found in complexes with one another: ADORA2A, PDGFB [PMID 14734786].
- Found in complexes with one another: ADORA2A, POMC [PMID 14734786].
- Found in complexes with one another: ADORA2A, PPY [PMID 14734786].
- Found in complexes with one another: ADORA2A, PRL [PMID 14734786].
- Found in complexes with one another: ADORA2A, PRLH [PMID 14734786].
- Found in complexes with one another: ADORA2A, PYY [PMID 14734786].
- Found in complexes with one another: ADORA2A, SCT [PMID 14734786].
- Found in complexes with one another: ADORA2A, SHH [PMID 14734786].
- Found in complexes with one another: ADORA2A, SST [PMID 14734786].
- Found in complexes with one another: ADORA2A, TAC1 [PMID 14734786].
- Found in complexes with one another: ADORA2A, TAC3 [PMID 14734786].
- Found in complexes with one another: ADORA2A, TGFA [PMID 14734786].
- Found in complexes with one another: ADORA2A, TGFB1 [PMID 14734786].
- Found in complexes with one another: ADORA2A, TGFB2 [PMID 14734786].
- Found in complexes with one another: ADORA2A, TGFB3 [PMID 14734786].
- Found in complexes with one another: ADORA2A, THPO [PMID 14734786].
- Found in complexes with one another: ADORA2A, TNF [PMID 14734786].
- Found in complexes with one another: ADORA2A, TNFSF10 [PMID 14734786].
- Found in complexes with one another: ADORA2A, TRH [PMID 14734786].
- Found in complexes with one another: ADORA2A, TSHB [PMID 14734786].
- Found in complexes with one another: ADORA2A, TXLNA [PMID 14734786].
- Found in complexes with one another: ADORA2A, VEGFA [PMID 14734786].
- Found in complexes with one another: ADORA2A, VEGFB [PMID 14734786].
- Found in complexes with one another: ADORA2A, VEGFC [PMID 14734786].
- Found in complexes with one another: ADORA2A, VEGFD [PMID 14734786].
- Found in complexes with one another: ADORA2A, VIP [PMID 14734786].
- Found in complexes with one another: ADORA2A, WNT1 [PMID 14734786].
- Found in complexes with one another: ADORA2A, WNT10A [PMID 14734786].
- Found in complexes with one another: ADORA2A, WNT10B [PMID 14734786].
- Found in complexes with one another: ADORA2A, WNT11 [PMID 14734786].
- Found in complexes with one another: ADORA2A, WNT16 [PMID 14734786].
- Found in complexes with one another: ADORA2A, WNT2 [PMID 14734786].
- Found in complexes with one another: ADORA2A, WNT2B [PMID 14734786].
- Found in complexes with one another: ADORA2A, WNT3 [PMID 14734786].
- Found in complexes with one another: ADORA2A, WNT3A [PMID 14734786].
- Found in complexes with one another: ADORA2A, WNT4 [PMID 14734786].
- Found in complexes with one another: ADORA2A, WNT5A [PMID 14734786].
- Found in complexes with one another: ADORA2A, WNT5B [PMID 14734786].
- Found in complexes with one another: ADORA2A, WNT6 [PMID 14734786].
- Found in complexes with one another: ADORA2A, WNT7A [PMID 14734786].
- Found in complexes with one another: ADORA2A, WNT7B [PMID 14734786].
- Found in complexes with one another: ADORA2A, WNT8A [PMID 14734786].
- Found in complexes with one another: ADORA2A, WNT8B [PMID 14734786].
- Found in complexes with one another: ADORA2A, WNT9A [PMID 14734786].
- Found in complexes with one another: ADORA2A, WNT9B [PMID 14734786].
- Found in complexes with one another: ADORA2B, GNAS, GNB3, GNGT2 [PMID 14734786].
- Found in complexes with one another: ADORA2B, GNB5 [PMID 14734786].
- Found in complexes with one another: ADORA2B, AGT [PMID 14734786].
- Found in complexes with one another: ADORA2B, AREG [PMID 14734786].
- Found in complexes with one another: ADORA2B, AVP [PMID 14734786].
- Found in complexes with one another: ADORA2B, BDNF [PMID 14734786].
- Found in complexes with one another: ADORA2B, BMP10 [PMID 14734786].
- Found in complexes with one another: ADORA2B, BMP15 [PMID 14734786].
- Found in complexes with one another: ADORA2B, BMP2 [PMID 14734786].
- Found in complexes with one another: ADORA2B, BMP3 [PMID 14734786].
- Found in complexes with one another: ADORA2B, BMP4 [PMID 14734786].
- Found in complexes with one another: ADORA2B, BMP5 [PMID 14734786].
- Found in complexes with one another: ADORA2B, BMP6 [PMID 14734786].
- Found in complexes with one another: ADORA2B, BMP7 [PMID 14734786].
- Found in complexes with one another: ADORA2B, BMP8B [PMID 14734786].
- Found in complexes with one another: ADORA2B, BTC [PMID 14734786].
- Found in complexes with one another: ADORA2B, CALCA [PMID 14734786].
- Found in complexes with one another: ADORA2B, CALCB [PMID 14734786].
- Found in complexes with one another: ADORA2B, CCK [PMID 14734786].
- Found in complexes with one another: ADORA2B, CD40LG [PMID 14734786].
- Found in complexes with one another: ADORA2B, CD80 [PMID 14734786].
- Found in complexes with one another: ADORA2B, CD86 [PMID 14734786].
- Found in complexes with one another: ADORA2B, CGA [PMID 14734786].
- Found in complexes with one another: ADORA2B, CRH [PMID 14734786].
- Found in complexes with one another: ADORA2B, CSF2 [PMID 14734786].
- Found in complexes with one another: ADORA2B, CSF3 [PMID 14734786].
- Found in complexes with one another: ADORA2B, CXCL8 [PMID 14734786].
- Found in complexes with one another: ADORA2B, DBI [PMID 14734786].
- Found in complexes with one another: ADORA2B, DHH [PMID 14734786].
- Found in complexes with one another: ADORA2B, DLL1 [PMID 14734786].
- Found in complexes with one another: ADORA2B, DLL3 [PMID 14734786].
- Found in complexes with one another: ADORA2B, DLL4 [PMID 14734786].
- Found in complexes with one another: ADORA2B, EDN1 [PMID 14734786].
- Found in complexes with one another: ADORA2B, EDN2 [PMID 14734786].
- Found in complexes with one another: ADORA2B, EDN3 [PMID 14734786].
- Found in complexes with one another: ADORA2B, EGF [PMID 14734786].
- Found in complexes with one another: ADORA2B, EPO [PMID 14734786].
- Found in complexes with one another: ADORA2B, EREG [PMID 14734786].
- Found in complexes with one another: ADORA2B, FASLG [PMID 14734786].
- Found in complexes with one another: ADORA2B, FGF1 [PMID 14734786].
- Found in complexes with one another: ADORA2B, FGF10 [PMID 14734786].
- Found in complexes with one another: ADORA2B, FGF11 [PMID 14734786].
- Found in complexes with one another: ADORA2B, FGF13 [PMID 14734786].
- Found in complexes with one another: ADORA2B, FGF14 [PMID 14734786].
- Found in complexes with one another: ADORA2B, FGF16 [PMID 14734786].
- Found in complexes with one another: ADORA2B, FGF17 [PMID 14734786].
- Found in complexes with one another: ADORA2B, FGF18 [PMID 14734786].
- Found in complexes with one another: ADORA2B, FGF19 [PMID 14734786].
- Found in complexes with one another: ADORA2B, FGF2 [PMID 14734786].
- Found in complexes with one another: ADORA2B, FGF20 [PMID 14734786].
- Found in complexes with one another: ADORA2B, FGF21 [PMID 14734786].
- Found in complexes with one another: ADORA2B, FGF22 [PMID 14734786].
- Found in complexes with one another: ADORA2B, FGF23 [PMID 14734786].
- Found in complexes with one another: ADORA2B, FGF3 [PMID 14734786].
- Found in complexes with one another: ADORA2B, FGF4 [PMID 14734786].
- Found in complexes with one another: ADORA2B, FGF5 [PMID 14734786].
- Found in complexes with one another: ADORA2B, FGF6 [PMID 14734786].
- Found in complexes with one another: ADORA2B, FGF7 [PMID 14734786].
- Found in complexes with one another: ADORA2B, FGF8 [PMID 14734786].
- Found in complexes with one another: ADORA2B, FGF9 [PMID 14734786].

Genes (223): ADORA1, ADORA2A, ADORA2B, AGT, AGTR1, AGTR2, AREG, AVP, BDNF, BMP10, BMP15, BMP2, BMP3, BMP4, BMP5, BMP6, BMP7, BMP8B, BTC, CALCA, CALCB, CCK, CD40LG, CD80, CD86, CGA, CRH, CSF2, CSF3, CXCL8, CXCR1, CXCR2, DBI, DHH, DLL1, DLL3, DLL4, DRD1, DRD2, DRD3, DRD4, DRD5, EDN1, EDN2, EDN3, EGF, EPO, EREG, FASLG, FGF1, FGF10, FGF11, FGF13, FGF14, FGF16, FGF17, FGF18, FGF19, FGF2, FGF20, FGF21, FGF22, FGF23, FGF3, FGF4, FGF5, FGF6, FGF7, FGF8, FGF9, FSHB, FZD1, FZD10, FZD2, FZD3, FZD4, FZD5, FZD6, FZD7, FZD8, FZD9, GAL, GAST, GCG, GDF10, GDF11, GDF2, GDF3, GDF5, GDF6, GDF7, GDF9, GDNF, GH1, GHRH, GIP, GNAS, GNB3, GNB5, GNGT2, GNRH1, GRM1, GRM2, GRM3, GRM4, GRM5, GRM6, GRM7, GRM8, GRP, HBEGF, HGF, IFNA1, IFNA10, IFNA13, IFNA14, IFNA16, IFNA17, IFNA2, IFNA21, IFNA4, IFNA5, IFNA6, IFNA7, IFNA8, IFNB1, IFNG, IFNW1, IGF1, IGF2, IHH, IL10, IL11, IL12A, IL12B, IL13, IL15, IL16, IL17A, IL18, IL1A, IL1B, IL3, IL4, IL5, IL6, IL7, IL9, INHA, INHBA, INHBB, INHBC, INHBE, INS, JAG1, JAG2, KITLG, KNG1, LEP, LHB, LIF, LTA, MLN, MSTN, NDP, NGF, NODAL, NPPA, NPY, NRG1, NRG2, NRG3, NRG4, NTF3, NTF4, OXT, PDGFA, PDGFB, POMC, PPY, PRL, PRLH, PYY, SCT, SHH, SMO, SST, TAC1, TAC3, TGFA, TGFB1, TGFB2, TGFB3, THPO, TNF, TNFSF10, TRH, TSHB, TXLNA, VEGFA, VEGFB, VEGFC, VEGFD, VIP, WNT1, WNT10A, WNT10B, WNT11, WNT16, WNT2, WNT2B, WNT3, WNT3A, WNT4, WNT5A, WNT5B, WNT6, WNT7A, WNT7B, WNT8A, WNT8B, WNT9A, WNT9B